CD300LB: pathway-derived functional interactions
Reactome functional interaction network. Organism: Homo sapiens.

CD300LB is functionally linked, without direction, to [same complex, shared input] TYROBP.